Relations of Homo sapiens (6S)-5-formyltetrahydrofolate(2-) in Recon X, through Pathway Commons
Pathway Commons derived these pairs by rule from the database's reactions. Any PMIDs belong to those reactions, and may not test the pair.

(6S)-5-formyltetrahydrofolate(2-) is produced from (6R)-5,10-methenyltetrahydrofolate [PMID 7916605].
(6S)-5-formyltetrahydrofolate(2-) is used to produce (6R)-5,10-methenyltetrahydrofolate [PMID 8522195, 12207015, 12764149].